Organism: Homo sapiens

Regulation collected from pathway and interaction resources:
MAP3K20 (Mitogen-activated protein kinase kinase kinase 20) acts on [this gene product] [Lit-BM-17, PhosphoPoint; PMID 12535642]

Intercellular roles and location: intracellular

Target: ZNF33A
Identifier: Q06730
Protein name: Zinc finger protein 33A